Co(I)-[methanol-specific corrinoid protein] (cpd43202) in ModelSEED biochemistry

Formed in:
- CoM + methyl-Co(III)-[methanol-specific corrinoid protein] <=> H+ + Methyl CoM + Co(I)-[methanol-specific corrinoid protein] (rxn52040)
Consumed in:
- H+ + Methanol + Co(I)-[methanol-specific corrinoid protein] <=> H2O + methyl-Co(III)-[methanol-specific corrinoid protein] (rxn52039)